MNXR153932: Formation of 3-Hydroxy-Adipate

Reaction: 3-hydroxyadipyl-CoA + H(+) + H2O = 3-Hydroxyadipic acid + CoA
Mass and charge balanced.

The same reaction in each source database:
- BiGG 3HADPACx (Formation of 3-Hydroxy-Adipate): Coenzyme A + H+ + 3-Hydroxy-Adipate = H2O H2O + 3-Hydroxy-Adipoyl Coenzyme A
- VMH 3HADPACx: Water + 3-Hydroxy-Adipoyl Coenzyme A => h + Coenzyme A + 3-Hydroxy-Adipate
